GMP biosynthesis in Anaplasma marginale (strain Florida)

Class: Purine metabolism

Sub-pathway: GMP from XMP (L-Gln route)
Step 1 of 1: GMP synthase [glutamine-hydrolyzing], gene guaA (AMF_897), UniProt B9KH18, EC 6.3.5.2
  XMP + L-glutamine + ATP + H2O = GMP + L-glutamate + AMP + diphosphate + 2 H(+) [RHEA:11680]
  Evidence for the pathway: by sequence model
